Pathway figure: TLR4 downstream signaling pathways
Paper: Interplay of Extracellular Vesicles and TLR4 Signaling in Hepatocellular Carcinoma Pathophysiology and Therapeutics. Stavros P. Papadakos, et al. Pharmaceutics. 2023 Oct;15(10). PMC10610499, F2
Automatic matches of the figure's words to Homo sapiens gene names (unchecked): LBP, CD14, TLR4, MYD88, TRAF6, IRF3, IL6, TRAF3

Caption: TLR4 downstream signaling pathways. IFN, interferon; IL, interleukin; IRAKs, IL-1 receptor-associated kinases; IRF3, interferon regulatory factor 3; LBP, lipopolysaccharide binding protein; LPS, lipopolysaccharide; MD2, myeloid differentiation factor 2; NF-κΒ, nuclear factor-kappa B; TBK1, TANK-binding kinase; TLR4, Toll-like receptor 4; TNF-α, tumor necrosis factor α; TRAF, tumor necrosis factor receptor-associated factor; TRAM, TRIF-related adaptor molecule; TRIF, TIR-domain-containing adaptor protein inducing interferon-β. Created with BioRender.com.
